Organism: Staphylococcus aureus (strain USA300 / TCH1516)

Member: Thymidylate synthase, gene thyA (USA300HOU_1364), UniProt A8Z406, EC 2.1.1.45
  dUMP + (6R)-5,10-methylene-5,6,7,8-tetrahydrofolate = 7,8-dihydrofolate + dTMP [RHEA:12104]
  Location: Cytoplasm
  Function: Catalyzes the reductive methylation of 2'-deoxyuridine-5'-monophosphate (dUMP) to 2'-deoxythymidine-5'-monophosphate (dTMP) while utilizing 5,10-methylenetetrahydrofolate (mTHF) as the methyl donor and reductant in the reaction, yielding dihydrofolate (DHF) as a by-product. This enzymatic reaction provides an intracellular de novo source of dTMP, an essential precursor for DNA biosynthesis.
  Evidence for the pathway: by sequence model

Pathway: dTTP biosynthesis (pyrimidine metabolism) in Staphylococcus aureus (strain USA300 / TCH1516).
